Epoxide (cpd11737) in ModelSEED biochemistry

formula C2H2OR2, charge 0, mass 44.0; SMILES *C1OC1*

Synonyms: Alkene oxide; Olefin oxide; Oxirane

KEGG C00722

Formed in:
- NADH + O2 + H+ + Alkene <=> H2O + NAD + Epoxide (rxn06255, EC 1.14.13.25)
Consumed in:
- H2O + 2 H+ + Epoxide <=> Glycol (rxn06254, EC 3.3.2.10)
- H2O + Epoxide <=> glycols + Glycols (rxn27849, EC 3.3.2.3)
- H2O + Epoxide <=> 1,2-Ethanediol (rxn39367)